ModelSEED model template for Gram-positive bacteria, version 7. Each reaction is followed by the functional roles that bring it into a model.

Pyruvate + TPP + H+ => CO2 + 2-Hydroxyethyl-ThPP (rxn00011; conditional)
  requires: Acetolactate synthase small subunit (EC 2.2.1.6), Xanthomonadales type OR Acetolactate synthase, catabolic (EC 2.2.1.6) OR (Pyruvate decarboxylase (EC 4.1.1.1) AND Pyruvate dehydrogenase E1 component alpha subunit (EC 1.2.4.1) AND Pyruvate dehydrogenase E1 component (EC 1.2.4.1) AND Pyruvate dehydrogenase E1 component beta subunit (EC 1.2.4.1)) OR Acetolactate synthase small subunit (EC 2.2.1.6) OR Acetolactate synthase large subunit (EC 2.2.1.6)
ATP + Phosphate + Pyruvate => PPi + AMP + Phosphoenolpyruvate + 2 H+ (rxn00151; conditional)
  requires: Pyruvate,phosphate dikinase (EC 2.7.9.1)
ATP + Oxaloacetate => ADP + CO2 + Phosphoenolpyruvate (rxn00247; conditional)
  requires: Phosphoenolpyruvate carboxykinase [ATP] (EC 4.1.1.49)
PPi + Oxaloacetate => Phosphate + CO2 + Phosphoenolpyruvate (rxn00252; conditional)
  requires: phosphoenolpyruvate carboxykinase (diphosphate) (EC 4.1.1.38)
Oxaloacetate + GTP => CO2 + GDP + Phosphoenolpyruvate (rxn00305; conditional)
  requires: Phosphoenolpyruvate carboxykinase [GTP] (EC 4.1.1.32)
Oxaloacetate + ITP => CO2 + Phosphoenolpyruvate + IDP (rxn00519; conditional)
CO2 + Pyruvate <=> H+ + enol-Oxaloacetate (rxn00164; conditional)
O2 + Phosphate + Pyruvate + H+ => CO2 + H2O2 + Acetylphosphate (rxn00152; conditional)
  requires: Pyruvate oxidase (EC 1.2.3.3)
H2O + Acetylphosphate => Phosphate + Acetate + H+ (rxn00227; conditional)
  requires: Acylphosphate phosphohydrolase (EC 3.6.1.7), putative OR Acylphosphate phosphohydrolase (EC 3.6.1.7)
ADP + Phosphate + Acetyl-CoA => ATP + CoA + Acetate (rxn00172; conditional)
  requires: Acetyl-CoA synthetase (ADP-forming) alpha chain (EC 6.2.1.13) OR Acetyl-CoA synthetase (ADP-forming) beta chain (EC 6.2.1.13) OR Acetyl-CoA synthetase (ADP-forming) alpha and beta chains, putative
CoA + Pyruvate => Acetyl-CoA + Formate (rxn00157; conditional)
  requires: Pyruvate formate-lyase (EC 2.3.1.54)
O2 + CoA + Pyruvate + H+ => CO2 + Acetyl-CoA + H2O2 (rxn00156; conditional)
H2O + Acetyl-CoA => CoA + Acetate + H+ (rxn00170; conditional)
PPi + Acetate <=> Phosphate + Acetylphosphate (rxn00230; conditional)
  requires: acetate kinase (diphosphate) (EC 2.7.2.12)
CoA + Acetyl adenylate <=> AMP + Acetyl-CoA + H+ (rxn00176; conditional)
ATP + Acetyl-CoA + H2CO3 => ADP + Phosphate + H+ + Malonyl-CoA (rxn00533; conditional)
  requires: Biotin carboxylase (EC 6.3.4.14) OR Biotin carboxyl carrier protein OR Acetyl-coenzyme A carboxyl transferase alpha chain (EC 6.4.1.2) OR Acetyl-coenzyme A carboxyl transferase beta chain (EC 6.4.1.2)
H2O + Acetyl-CoA + 2-Oxoglutarate => CoA + H+ + Homocitrate (rxn00202; conditional)
  requires: Homocitrate synthase (EC 2.3.3.14) AND Homocitrate synthase omega subunit (EC 2.3.3.14)
Acetyl-CoA + Propionate <=> Acetate + Propionyl-CoA (rxn00677; conditional)
ATP + Acetate => PPi + Acetyl adenylate (rxn00226; conditional)
CoA + H+ + (R)-2-Ethylmalate <=> H2O + Acetyl-CoA + 2-Oxobutyrate (rxn00739; conditional)
CoA + S-Acetyldihydrolipoamide => Acetyl-CoA + Dihydrolipoamide (rxn01871; conditional)
  requires: Dihydrolipoamide acetyltransferase component of pyruvate dehydrogenase complex (EC 2.3.1.12)
Lipoamide + 2-Hydroxyethyl-ThPP => TPP + S-Acetyldihydrolipoamide (rxn02342; conditional)
  requires: Pyruvate dehydrogenase E1 component (EC 1.2.4.1) AND Pyruvate dehydrogenase E1 component alpha subunit (EC 1.2.4.1) AND Pyruvate dehydrogenase E1 component beta subunit (EC 1.2.4.1)
H2O + NAD + L-Lactaldehyde <=> NADH + 2 H+ + L-Lactate (rxn01053; conditional)
  requires: Aldehyde dehydrogenase B (EC 1.2.1.22) OR Lactaldehyde dehydrogenase involved in fucose or rhamnose utilization (EC 1.2.1.22) OR Aldehyde dehydrogenase A (EC 1.2.1.22) OR Predicted lactaldehyde dehydrogenase (EC 1.2.1.22)
2 Cytochrome c3+ + L-Lactate <=> Pyruvate + 2 H+ + 2 Cytochrome c2+ (rxn00145; conditional)
  requires: L-lactate dehydrogenase (EC 1.1.2.3) OR L-lactate dehydrogenase
ATP + Pyruvate + H2CO3 <=> ADP + Phosphate + Oxaloacetate + H+ (rxn00250; conditional)
  requires: (Pyruvate carboxyl transferase subunit B (EC 6.4.1.1) AND Pyruvate carboxylase subunit A (EC 6.4.1.1) AND Pyruvate carboxylase subunit B (biotin-containing) (EC 6.4.1.1) AND pyruvate carboxylase (EC 6.4.1.1) AND Pyruvate carboxyl transferase (EC 6.4.1.1) AND Pyruvate carboxylase subunit B (EC 6.4.1.1) AND Pyruvate carboxyl transferase subunit A (EC 6.4.1.1)) OR Pyruvate:Oxaloacetate transcarboxylase domain protein / Biotin carboxyl carrier protein OR Pyruvate:Oxaloacetate transcarboxylase domain protein
Oxaloacetate + H+ => CO2 + Pyruvate (rxn00162; conditional)
  requires: Oxaloacetate decarboxylase involved in citrate fermentation, predicted (EC 4.1.1.3) AND Oxaloacetate decarboxylase involved in citrate fermentation (EC 4.1.1.3) AND Oxaloacetate decarboxylase alpha chain (EC 4.1.1.3) AND Oxaloacetate decarboxylase beta chain (EC 4.1.1.3) AND Oxaloacetate decarboxylase gamma chain (EC 4.1.1.3) AND oxaloacetate decarboxylase (EC 4.1.1.3) AND Oxaloacetate decarboxylase, divalent-cation-dependent (EC 4.1.1.3)
H2O + Pyruvate + Q => CO2 + Acetate + QH2 (rxn12210; gapfilling)
H2O + NAD + D-Lactaldehyde <=> NADH + 2 H+ + D-Lactate (rxn01273; conditional)
2 Cytochrome c3+ + D-Lactate <=> Pyruvate + 2 H+ + 2 Cytochrome c2+ (rxn00146; conditional)
  requires: D-lactate dehydrogenase (cytochrome) (EC 1.1.2.4) OR D-Lactate dehydrogenase, cytochrome c-dependent (EC 1.1.2.4)
H2O + NAD + 2-Oxopropanal <=> NADH + Pyruvate + 2 H+ (rxn00149; conditional)
H2O + NADP + 2-Oxopropanal <=> NADPH + Pyruvate + 2 H+ (rxn00150; conditional)
NAD + L-Malate => NADH + CO2 + Pyruvate (rxn00159; conditional)
  requires: Malolactic enzyme (EC 1.-.-.-) OR NAD-dependent malic enzyme (EC 1.1.1.38)
NADP + L-Malate => NADPH + CO2 + Pyruvate (rxn00161; conditional)
  requires: NADP-dependent malic enzyme (EC 1.1.1.40)
NAD + L-Lactate <=> NADH + Pyruvate + H+ (rxn00499; conditional)
  requires: L-lactate dehydrogenase (EC 1.1.1.27) OR L-lactate dehydrogenase
NAD + D-Lactate <=> NADH + Pyruvate + H+ (rxn00500; conditional)
  requires: D-lactate dehydrogenase (EC 1.1.1.28) OR D-lactate dehydrogenase
Oxaloacetate + L-Lactate <=> Pyruvate + L-Malate (rxn01054; conditional)
NADP + L-Malate <=> NADPH + Oxaloacetate + H+ (rxn00249; conditional)
FAD + H+ + L-Malate <=> Oxaloacetate + FADH2 (rxn00935; conditional)
  requires: Malate:quinone oxidoreductase (EC 1.1.5.4)
L-Malate <=> H2O + Fumarate (rxn00799; conditional)
  requires: Fumarate hydratase class I, aerobic (EC 4.2.1.2) OR Fumarate hydratase class I (EC 4.2.1.2) OR Fumarate hydratase class I, anaerobic (EC 4.2.1.2) OR Fumarate hydratase class II (EC 4.2.1.2) OR Fumarate hydratase class I, beta region (EC 4.2.1.2) OR Fumarate hydratase class I, alpha region (EC 4.2.1.2)
H2O + (R)-S-Lactoylglutathione => GSH + H+ + D-Lactate (rxn01274; conditional)
  requires: Hydroxyacylglutathione hydrolase (EC 3.1.2.6)
L-Lactate <=> D-Lactate (rxn01057; conditional)
  requires: LarA: implicated in lactate racemization
NADP + L-Lactaldehyde <=> NADPH + H+ + 2-Oxopropanal (rxn01618; conditional)
  requires: NADPH-dependent methylglyoxal reductase (D-lactaldehyde dehydrogenase) OR Methylglyoxal reductase (EC 1.1.1.283)
H2O + 2-Oxopropanal <=> H+ + D-Lactate (rxn08659; conditional)
NAD + D-Lactaldehyde <=> NADH + H+ + 2-Oxopropanal (rxn01831; conditional)
  requires: Hydroxypyruvate reductase (EC 1.1.1.81) OR Glyoxylate reductase (EC 1.1.1.79) OR methylglyoxal reductase (NADH-dependent) (EC 1.1.1.78) OR glyoxylate reductase (NADP+) (EC 1.1.1.79)
(R)-S-Lactoylglutathione <=> GSH + 2-Oxopropanal (rxn01834; conditional)
  requires: Lactoylglutathione lyase (EC 4.4.1.5) OR Possible glyoxylase family protein (Lactoylglutathione lyase) (EC 4.4.1.5)
enol-Oxaloacetate <=> H2O + 2-Butynedioic acid (rxn02917; conditional)
H2O + H+ + 2-Butynedioic acid => CO2 + Pyruvate (rxn00163; conditional)
Succinate + Q <=> Fumarate + QH2 (rxn06109; conditional)
O2 + L-Lactate => H2O + CO2 + Acetate (rxn00229; conditional)
H2O + NAD + Acetaldehyde => NADH + Acetate + 2 H+ (rxn00506; conditional)
  requires: Aldehyde dehydrogenase (EC 1.2.1.3)
H2O + NADP + Acetaldehyde => NADPH + Acetate + 2 H+ (rxn00507; conditional)
  requires: Uncharacterized oxidoreductase YghA AND Putative NAD(P)-dependent oxidoreductase EC-YbbO AND NADPH-dependent broad range aldehyde dehydrogenase YqhD AND Aldehyde dehydrogenase B (EC 1.2.1.22)
L-Lactate <=> Formate + Acetaldehyde (rxn00542; conditional)
H2O + Acetaldehyde + Pyrroloquinoline-quinone <=> Acetate + H+ + PQQH2 (rxn00749; conditional)
H2O + Acetyl-CoA + 2-Oxovalerate => CoA + H+ + 2-Propylmalate (rxn03432; gapfilling)

Name of this pathway: Pyruvate metabolism